N-methylmyosmine (cpd24172) in ModelSEED biochemistry

formula C10H13N2, charge 1, mass 160.0; SMILES C[NH+]1CCC=C1c1cccnc1; InChIKey TVKHGXPZBZKXFM-UHFFFAOYSA-O

MetaCyc CPD-14091

Formed in:
- Nicotine + Acceptor <=> N-methylmyosmine + Donor-H2 (rxn23364, EC 1.3.99.-)
- 1-butanone, 4-(methylamino)-1-(3-pyridinyl)- => H2O + N-methylmyosmine (rxn23365)